One subsystem of Rienksma2014 - Genome-scale constraint-based metabolic model of M.tuberculosis (BioModels MODEL1411110000), a genome-scale metabolic model of Mycobacterium tuberculosis: 1 reaction and 1 gene.

- 2-Oxoglutarate + Lipoamide ⇌ CO2 + S-Succinyldihydrolipoamide in the cytoplasm. KDH (EC 1.2.4.2), encoded by Rv1248c.

Subsystem: Lipoamide metabolism